MNXR136037: fatty-acyl-ACP hydrolase

Reaction: octadecenoate + ACP = Oleoyl-[acyl-carrier protein] + H2O
Not balanced or not checked.
Compounds:
- octadecenoate (MNXM65309; chebi:78049), CO2*, charge -1, SMILES [*]C(=O)[O-]
- ACP (MNXM740696; seedM:cpd11493)
- Oleoyl-[acyl-carrier protein] (MNXM728703; keggC:C01203), C18H33OS*, charge 0, SMILES [*]SC(=O)CCCCCCC/C=C\CCCCCCCC
- H2O (WATER; mnx:WATER), H2O, charge 0, SMILES [H]O[H]

The same reaction in each source database:
- ModelSEED rxn09455 (fatty-acyl-ACP hydrolase; FA181ACPH): H2O + Octadecenoyl-ACP = ACP + octadecenoate
